A compound

Properties
- Formula: C4H6N4O
- Exact mass: 126.0542
- Mol weight: 126.12

Reactions
- 1-(5'-Phosphoribosyl)-5-amino-4-imidazolecarboxamide + Diphosphate <=> this compound + 5-Phospho-alpha-D-ribose 1-diphosphate (R04378, EC 2.4.2.7)

Pathways
- Purine metabolism (map00230)
- Metabolic pathways (map01100)

Name of this compound: 5-Amino-4-imidazolecarboxyamide
KEGG compound C04051

Cross-references
- PubChem: 6752
- PDB-CCD: 5AC[PDBj]
- NIKKAJI: J37.792I
